Regulator: ASXL2
Type: protein
Organism: Homo sapiens
Identifier: Q76L83
Protein name: Putative Polycomb group protein ASXL2

Targets:
- ASXL2 up-regulates the activity of PPARG by binding. PMID 21047783
- ASXL2 increases the expression of TET2 by transcriptional regulation (indirect). PMID 28516957